Organism: Escherichia coli O157:H7

Sub-pathway: NH(3) and pyruvate from D-alanine
Step 1 of 1: D-amino acid dehydrogenase, gene dadA (Z1952), UniProt P0A6J7, EC 1.4.99.-
  a D-alpha-amino acid + A + H2O = a 2-oxocarboxylate + AH2 + NH4(+) [RHEA:18125]
  Cofactors: FAD
  Location: Cell inner membrane; Peripheral membrane protein

Pathway: D-alanine degradation (amino-acid degradation) in Escherichia coli O157:H7.
